Pla2g3, phospholipase A2, group III (Mus musculus)

Lipid-related gene in the LIPID MAPS Proteome Database (LMP001957). Gene ID 237625. UniProt Q6AXH0.

Synonyms: -
Map Location: 11 A1 11
Similarity: Belongs to the phospholipase A2 family.
GO function: calcium ion binding (IEA); phospholipase A2 activity (IEA)
GO process: acrosome assembly (IMP); cell development (IMP); lipid catabolic process (IEA); lipoxygenase pathway (IMP); mast cell degranulation (IMP); phosphatidylcholine metabolic process (IMP); sperm axoneme assembly (IMP)
GO component: extracellular region (IEA); mast cell granule (IMP)
Domains: Phospholipase A2; Phospholipase A2 domain; Phospholipase A2, active site